Curated chemical-gene interactions, Comparative Toxicogenomics Database
Organism: Oryctolagus cuniculus

Interactions in context:
- DHRS11 protein results in increased reduction of the compound (PMID 30926317)

Compound: 2-nitrobenzaldehyde (MeSH C043850)
